Methionine adenosyltransferase alpha2 beta-v2
Homo sapiens, CORUM

MAT2Bv2(9NZL9-2) is a splice variant of MAT2B.

Synonyms: MAT2A-MAT2Bv2 complex
Functions: methionine adenosyltransferase activity; S-adenosylmethionine biosynthetic process; methionine adenosyltransferase complex
Cell line: in vitro
Purification: molecular sieving; x-ray crystallography
Reference: PMID 25075345

Subunits (2):
- MAT2B (methionine adenosyltransferase 2 non-catalytic beta subunit): Methionine adenosyltransferase 2 subunit beta; 2 copies
- MAT2A (methionine adenosyltransferase 2A): S-adenosylmethionine synthase isoform type-2; 4 copies
